Pathway figure: Docosahexaenoic acid on mouse brain synaptic plasma membrane proteome analyzed by mass spectrometry and 16O/18O labeling
Paper: Effects of docosahexaenoic acid on mouse brain synaptic plasma membrane proteome analyzed by mass spectrometry and 16O/18O labeling. Vishaldeep K. Sidhu, et al. J Proteome Res. ;10(12):5472-5480. PMC3458425, F6
Automatic matches of the figure's words to Homo sapiens gene names (unchecked): YY1, SV2B, EGR1, CREB1, CDK5

Caption: Network analyses of synaptic plasma membrane (SPM) proteins down-regulated in the DHA-deficient mouse brain. Involvement of CREB1 signaling pathway (a) or caspase-3 network (b) is indicated. Analysis was performed with GeneGo-MetaCore software.
